Enzyme: Deleted entry
EC 1.8.6.1
Class: Oxidoreductases > Acting on a sulfur group of donors > With a nitrogenous group as acceptor (deleted sub-subclass)

Comment:
  Deleted entry: Nitrate-ester reductase. Now included with EC 2.5.1.18 glutathione transferase

History:
  EC 1.8.6.1 created 1961, deleted 1976
